Enzyme: UBE2O
Organism: Homo sapiens
Modification: ubiquitination
Protein name: (E3-independent) E2 ubiquitin-conjugating enzyme

Substrates and sites (the sources may list a subunit or partner of the modifying enzyme):
- SMAD6: Lys173 [SIGNOR; PMID 23455153]